MNXR119042: reaction in the MetaNetX namespace

Reaction: beta-L-lyxopyranose (MNXM4641) = L-lyxose (MNXM6309)
Mass and charge balanced.
Compounds:
- beta-L-lyxopyranose (MNXM4641; chebi:147210), C5H10O5, charge 0, SMILES O[C@@H]1[C@H](O)[C@@H](O)CO[C@@H]1O
- L-lyxose (MNXM6309; chebi:28480), C5H10O5, charge 0, SMILES O=C[C@H](O)[C@H](O)[C@@H](O)CO

The same reaction in each source database:
- MetaCyc RXN-14968: L-lyxopyranose => aldehydo-L-lyxose
- ModelSEED rxn44465: L-Lyxose = aldehydo-L-lyxose
